Organism: Xanthomonas oryzae pv. oryzae (strain PXO99A)

Sub-pathway: LL-2,6-diaminopimelate from (S)-tetrahydrodipicolinate (succinylase route)
Step 3 of 3: Succinyl-diaminopimelate desuccinylase, gene dapE (PXO_01145), UniProt B2SQY5, EC 3.5.1.18
  N-succinyl-(2S,6S)-2,6-diaminopimelate + H2O = (2S,6S)-2,6-diaminopimelate + succinate [RHEA:22608]
  Cofactors: Zn(2+), Co(2+)
  Function: Catalyzes the hydrolysis of N-succinyl-L,L-diaminopimelic acid (SDAP), forming succinate and LL-2,6-diaminopimelate (DAP), an intermediate involved in the bacterial biosynthesis of lysine and meso-diaminopimelic acid, an essential component of bacterial cell walls.
  Evidence for the pathway: by sequence model

Pathway: L-lysine biosynthesis via DAP pathway (amino-acid biosynthesis) in Xanthomonas oryzae pv. oryzae (strain PXO99A).
